Finasteride and tadalafil
KEGG drug D12486
Also called: Entadfi (TN)

Properties:
Component: Finasteride, Tadalafil

Efficacy:
Prostatic hyperplasia treatment

Metabolism:
Enzyme: CYP3A4

Class:
Metabolizing enzyme substrate
DG01633  CYP3A/CYP3A4 substrate
DG02913  CYP3A4 substrate

Classification:
Anatomical Therapeutic Chemical (ATC) classification > G GENITO URINARY SYSTEM AND SEX HORMONES > G04 UROLOGICALS > G04C DRUGS USED IN BENIGN PROSTATIC HYPERTROPHY > G04CB Testosterone-5-alpha reductase inhibitors > G04CB51 Finasteride and tadalafil
USP drug classification > Genitourinary Agents > Benign Prostatic Hypertrophy Agents > Finasteride/ Tadalafil
Drug groups > Metabolizing enzyme substrate > DG01633  CYP3A/CYP3A4 substrate > DG02913  CYP3A4 substrate
Drug metabolizing enzymes and transporters [br08309.html] > Drug metabolizing enzymes

Comment:
Both finasteride and tadalafil are metabolized by CYP3A4.
ATC code: G04CB51

Cross-references:
PubChem: 497620899
» Japanese version   » Back
